Automatic matches of the figure's words to Homo sapiens gene names (unchecked): DNMT1, DNMT3A, DNMT3B, SUV39H1, SETDB1, TET1, TET3, TET2, DAXX, TPP1, RIF1, ATRX, POLD3, ZSCAN4
Automatic matches of the figure's words to Mus musculus gene names (unchecked): Dnmt1, Dnmt3a, Dnmt3b, Suv39h1, Setdb1, Tet1, Tet3, Tet2, Daxx, Tpp1, Rif1, Atrx, Pold3, H33, Pot1b, Pot1a

Caption: Chromatin structure of human and mouse telomeres. Telomeric chromatin is organized in a closed state with repressive histone posttranslational modifications (PTM), similar to those observed at pericentric heterochromatin (PCH) domains. Telomeric nucleosomes are labeled with H3K9me3 and possibly H4K20me3, while subtelomeric DNA is also methylated at CpG dinucleotides. H3.3-containing nucleosomes are provided by the ATRX/DAXX complex. Although telomeric chromatin is heterochromatic, subtelomeric regions contain promoters that promote the transcription of the long non-coding RNA TERRA. Telomere length is maintained by the action of the enzyme telomerase that catalyzes the addition of extra TTAGGG repeats to chromosome ends. Shelterin complexes bind along the telomere and protect from recognition by the DNA damage pathway. For graphical clarity, only one shelterin complex (TRF1, TRF2, POT1a/b, TPP1, and TIN2) is shown (top). In a subset of cancer cells, telomerase is not used to elongate telomeres. Instead, alternative lengthening of telomere (or ALT), allows recombination-mediated elongation. ATRX is frequently lost in ALT cells. Repressive marks are reduced, and TERRA RNA is more abundant, leading to putative recombinogenic DNA-RNA hybrids (R-loops). Variant repeats in ALT cells can induce binding of NR2C/F transcription factors to telomeres, leading to chromosomal rearrangements and genomic instability (bottom)
Paper: Telomere chromatin establishment and its maintenance during mammalian development. Mathieu Tardat, et al. Chromosoma. 2018;127(1):3-18. PMC5818603, F1
Pathway figure: Chromatin structure of human and mouse telomeres
